SynGO synapse annotation of Vangl2
GO-CAM causal activity model. Organism: Mus musculus.
Rationale: "knocking out Vangl2 in the adult hippocampus led to a 27% increase of synapse numbers 2 months later. Furthermore, our results showed that Aβ oligomers were unable to cause synapse loss when Vangl2 was conditionally knocked out in vitro or in vivo in the adult hippocampus. PCP signaling is known to be mediated by a set of dynamic protein-protein interactions. One such essential interaction is an asymmetric intercellular complex composed of Frizzled and Celsr3 (17). We show that Vangl2 may disassemble glutamatergic synapses by disrupting the Celsr3/Frizzled3-Celsr3 intercellular complex.". Experimental description: M&M: "Hippocampi were dissected from E18.5 mice, and hippocampal neuron culture was performed as previously described"
Gene products: Vangl2

Annotated activities:
1. activity of Vangl2 [confocal microscopy, immunodetection assay, knockout: PMID 34407949]
   part of: regulation of synapse pruning (occurs in hippocampal formation) [PMID 34407949]